triticonazole
Homo sapiens, Comparative Toxicogenomics Database, MeSH C412303

Interactions in context:
- triticonazole inhibits the reaction [[6-fluorotestosterone co-treated with Norgestrel] binds to and results in increased activity of AR protein] (PMID 33049310)
- triticonazole binds to and results in increased activity of ESR1 protein (PMID 33049310)
- triticonazole binds to and results in increased activity of ESR2 protein (PMID 33049310)
- triticonazole binds to and results in increased activity of NR1I2 protein (PMID 33049310)

Effects on cell and tissue processes:
- triticonazole affects regulation of steroid biosynthetic process, in Adrenal Cortex, Cell Line, Tumor (PMID 26781511)
